tetrahydrosarcinapterin (cpd15884) in ModelSEED biochemistry

formula C35H48N7O19P, charge -4, mass 901.0; SMILES C[C@@H]1Nc2nc(N)[nH]c(=O)c2N[C@H]1[C@@H](C)Nc1ccc(C[C@H](O)[C@H](O)[C@H](O)CO[C@H]2O[C@H](COP(=O)([O-])O[C@@H](CCC(=O)[O-])C(=O)N[C@@H](CCC(=O)[O-])C(=O)[O-])[C@@H](O)[C@H]2O)cc1; InChIKey DOMRFGVDYQUXCH-HXBMNFMZSA-J

Synonyms: 1-[4-({(1R)-1-[(6S,7S)-2-amino-7-methyl-4-oxo-3,4,5,6,7,8-hexahydropteridin-6-yl]ethyl}amino)phenyl]-5-O-[5-O-({[(2S)-4-carboxylato-1-{[(1S)-1,3-dicarboxylatopropyl]amino}-1-oxobutan-2-yl]oxy}phosphinato)-alpha-DD-ribofuranosyl]-1-deoxy-D-ribitol; 5,6,7,8-Tetrahydrosarcinapterin; 5,6,7,8-tetrahydrosarcinapterin; 5,6,7,8-tetrahydrosarcinapterin tetraanion; H4SPT

KEGG C18802; MetaCyc CPD-8; ChEBI 59924; BiGG h4spt

Formed in:
- ATP + L-Glutamate + H4MPT <=> ADP + Phosphate + H+ + tetrahydrosarcinapterin (rxn10543, EC 6.3.2.33)
- L-Glutamate + GTP + H4MPT <=> Phosphate + GDP + H+ + tetrahydrosarcinapterin (rxn10544)
- 1.7 Na+ [inside] + CoM [inside] + N5-methyl-tetrahydrosarcinapterin [inside] <=> 1.7 Na+ [outside] + Methyl CoM [inside] + tetrahydrosarcinapterin [inside] (rxn10576)
- 5-formyl-H4SPT + Methanofurans <=> H+ + tetrahydrosarcinapterin + Formyl-methanofurans (rxn19735, EC 2.3.1.-)
- CoM + 5-Methyl-H4SPT => Methyl CoM + tetrahydrosarcinapterin (rxn20216, EC 2.1.1.-)
Consumed in:
- H2O + Acetyl-CoA + 2 ferredoxin (oxidized) 2[4Fe-4S] + tetrahydrosarcinapterin <=> CoA + CO2 + 2 H+ + 2 ferredoxin (reduced) 2[4Fe-4S] + N5-methyl-tetrahydrosarcinapterin (rxn10478)
- H+ + formylmethanofuran b + tetrahydrosarcinapterin <=> formyltetrahydrosarcinapterin + methanofuran b (rxn10522)
- H2O + Acetyl-CoA + tetrahydrosarcinapterin + 2 Oxidized-ferredoxins <=> CoA + CO2 + 2 H+ + 5-Methyl-H4SPT + 2 Reduced-ferredoxins (rxn19267, EC 2.1.1.-, 2.3.3.-)
- Methanol + tetrahydrosarcinapterin <=> H2O + 5-Methyl-H4SPT (rxn20196)
- tetrahydrosarcinapterin + Methylated-corrinoid-Fe-S-Proteins <=> 5-Methyl-H4SPT + Corrinoid-Fe-S-proteins (rxn23239, EC 2.1.1.245)
- Acetyl-CoA + H+ + tetrahydrosarcinapterin <=> CoA + CO + 5-Methyl-H4SPT (rxn40084)
- Methylcorrinoid + tetrahydrosarcinapterin <=> H+ + Corrinoid + 5-Methyl-H4SPT (rxn40200)
- tetrahydrosarcinapterin + Methylated-corrinoid-Fe-S-Proteins <=> H+ + 5-Methyl-H4SPT + MTAC (rxn41845, EC 2.1.1.245)
- tetrahydrosarcinapterin + methyl-Co(III)-[corrinoid Fe-S protein] <=> H+ + 5-Methyl-H4SPT + Co(I)-[corrinoid Fe-S protein] (rxn52037)